mmu-miR-1843a-5p
Mus musculus, miRTarBase

Content: experimentally tested microRNA to target interactions; genes are those of the organism named

Weak evidence from HITS-CLIP, PMID 19536157 (1):
- Tmlhe (trimethyllysine hydroxylase, epsilon)

Weak evidence from HITS-CLIP, PMID 21258322 (9):
- Ap3s2 (adaptor-related protein complex 3, sigma 2 subunit)
- Gla (galactosidase, alpha)
- Itpripl1 (inositol 1,4,5-triphosphate receptor interacting protein-like 1)
- Lrch3 (leucine-rich repeats and calponin homology (CH) domain containing 3)
- Pi15 (peptidase inhibitor 15)
- Prlr (prolactin receptor)
- Stx17 (syntaxin 17)
- Zfp300 (zinc finger protein 300)
- Zfp488 (zinc finger protein 488)

Weak evidence from HITS-CLIP, PMID 23142080 (3):
Capzb, Rnf169, Chek1

Weak evidence from HITS-CLIP, PMID 23597149 (1):
Acsm2

Weak evidence from HITS-CLIP, PMID 25083871 (3):
- Gjc3 (gap junction protein, gamma 3)
- Tnrc6a (trinucleotide repeat containing 6a)
- Dnajc27 (DnaJ heat shock protein family (Hsp40) member C27)
